Protocadherin alpha-11 (gene PCDHA11, UniProt Q9Y5I1, HMDBP07888, locus 5q31); also called PCDH-alpha-11

Organism: Homo sapiens
Location: Cell membrane; Single-pass type I membrane protein
General function: Involved in calcium ion binding
Specific function: Potential calcium-dependent cell-adhesion protein. May be involved in the establishment and maintenance of specific neuronal connections in the brain
Domains: Cadherin (PF00028), Cadherin_2 (PF08266)

Associated metabolites
Calcium

Gene Ontology
Component: cell part; membrane; plasma membrane
Function: ion binding; cation binding; metal ion binding; binding; calcium ion binding
Process: cellular process; cell adhesion; cell-cell adhesion; homophilic cell adhesion

References
PMID 15489334, PMID 15372022, PMID 10380929